Damsin
KEGG compound C09386

[Properties]
- Formula: C15H20O3
- Exact mass: 248.1412
- Mol weight: 248.32

[Classification]
- Phytochemical compounds > Terpenoids > Sesquiterpenoids (C15) > Pseudoguaianolide

[Cross-references]
- CAS: 1216-42-8
- PubChem: 11577
- KNApSAcK: C00003244
- NIKKAJI: J14.024D
